DVL1 (dishevelled, dsh homolog 1 (Drosophila))
Signalling relations curated in SPIKE. Organism: Homo sapiens.

Member of: DVL (family)
Upstream: MYC activates (+) DVL1 by transcription regulation. MYC putative target genes [Zeller 2006, PMID 17093053]
Upstream: CCDC88C inhibits (-) DVL1 by physical interaction [Oshita 2003, PMID 14750955]
Upstream: GNB2 inhibits (-) DVL1 by physical interaction [Jung 2009, PMID 19561403]
Upstream: DAAM1 activates (+) DVL1 by physical interaction [Habas 2001, PMID 11779461]
Upstream: GNAO1 activates (+) DVL1 by physical interaction [Egger-Adam 2010, PMID 19705439]
Upstream: INVS inhibits (-) DVL1 by physical interaction. Zebrafish abd Xenopus

inversin targets Dvl1 for proteasome-dependent degradation [Simons 2005, PMID 15852005] [Bellavia 2010, PMID 20798123]
Upstream: CSNK1E inhibits (-) DVL1 by phosphorylation [Bernatik 2011, PMID 21285348] [Witte 2010, PMID 20215527]
Upstream: CXXC5 inhibits (-) DVL1 by physical interaction. Xenipus [Kim 2010, PMID 20220130]
Upstream: CXXC4 inhibits (-) DVL1 by physical interaction. Xenopus [Hino 2001, PMID 11113207] [Michiue 2004, PMID 15108311]
Upstream: CSNK1E activates (+) DVL1 by phosphorylation [Cong 2004, PMID 14966280] [Bernatik 2011, PMID 21285348]
Upstream: CK2 activates (+) DVL1 by phosphorylation [Song 2000, PMID 10806215] [Bernatik 2011, PMID 21285348]
Upstream: KLHL12 inhibits (-) DVL1 by physical interaction [Funato 2010, PMID 20970343]
Upstream: SDC4 activates (+) DVL1 by physical interaction. Xenopus
Zebrafish [Munoz 2006, PMID 16604063] [Matthews 2008, PMID 18403410]
Upstream: ANKRD6 activates (+) DVL1 by physical interaction. Zebrafish [Moeller 2006, PMID 17032765]
Upstream: ARRB1 activates (+) DVL1 by physical interaction [Chen 2001, PMID 11742073] [Turm 2010, PMID 20223821]
Upstream: ATR regulates (effect not stated) DVL1 by phosphorylation. Stokes et al (Comb Lab) [Stokes 2007, PMID 18077418]
Downstream: DVL1 activates (+) DAAM1 by physical interaction [Habas 2001, PMID 11779461]
Downstream: DVL1 activates (+) RAC1 by physical interaction [Rosso 2005, PMID 15608632] [Habas 2003, PMID 12533515]
Interacts with: LRRFIP2 [PMID 15677333]; AKT1 [PMID 12533515]; AFDN [PMID 17183697]; MUSK [PMID 12165471]; FRAT1 [PMID 1042896, 10428961, 15681612]; VANGL1 (IP) [PMID 15456783, 16204073]; ARHGEF19 (IP) [PMID 18256687]; ARRB2 [PMID 12958364, 17426148]; SCYL2 [PMID 19001364, 20220130]; NET1 [PMID 15008826]; TSC2 [PMID 15972957]; CK1 [PMID 10517632, 16965538]; DACT2 [PMID 11970895, 16446366]; KLHL12 [PMID 20970343]; WWOX [PMID 19465938]; CK2 [PMID 9214626, 10806215]; PARD6A [PMID 19379695]; SYT1 [PMID 17212654]; DACT1 [PMID 11941372, 17084360]; CXXC5 [PMID 19643732]; RNF185 [PMID 17558393]; CCDC88C [PMID 14750955]; MARK2 [PMID 11433294, 15935773]; EFNB1 [PMID 16362052, 19005214]; EPS8 [PMID 10581192, 16225669]
Interacts with: SDC4 [PMID 16604063, 18403410]; PRICKLEs [PMID 15937478, 17030191, 19788910]; VANGL [PMID 11780127, 15456783]; NKD [PMID 10693810, 11356022, 12354775, 14636582]; SMURF1/2 [PMID 19379695]; DAAM1 [PMID 11779461]; SMAD7 [PMID 12650946]; SMAD1 [PMID 12650946, 16621789]; SMAD3 [PMID 12650946, 15955531]; SMAD4 [PMID 12650946]; SMAD2 [PMID 12650946]; LLGL1 [PMID 16251968]; USP13 (IP) [PMID 16169070]; RAC1 [PMID 12533515, 15608632, 17363564]; DACT3 [PMID 11970895, 16446366]; GNB2 [PMID 19561403]; GNAO1 [PMID 19561403, 19705439]; PTK7 [PMID 15229603, 19004858, 21132015]; PRKCA [PMID 17558396]; PRKCD [PMID 12842914, 18653728]; RYK [PMID 15454084]; CXXC4 [PMID 11113207, 15108311, 18931698]; HIPK1 [PMID 19183803]; PIP5K1A [PMID 18772438]; ARHGEF18 [PMID 18256687, 20810787]
Interacts with: DACTs [PMID 11970895, 16446366]; LRRK2 [PMID 19625296]; VANGL2 (IP) [PMID 15456783]; PTPA [PMID 16547521]; PPP2CA [PMID 10644691]; CSNK1E [PMID 14966280]; CSRP1 [PMID 17592114]; BRD7 [PMID 12941796]; NXN [PMID 16604061]; AXIN1 [PMID 9482734, 10428961, 11278246, 18339531]; INVS [PMID 15852005]; Frizzled [PMID 14636582]; NOTCH [PMID 8596950, 12015117, 18651172]; MINK1 [PMID 17627283]; ANKRD6 [PMID 17032765]; HECW1 (IP) [PMID 14684739, 16713569]; PAK1 [PMID 12165471]; PI4K2A [PMID 19561074]; DIXDC1 [PMID 12526749, 15262978]; ANAPC2 [PMID 19805045]